MNXR166095: alanylphosphatidylglycerol synthase

Reaction: tRNA(Ala) (MNXM1091267) + a 1,2-diacyl-sn-glycero-3-phospho-1'-(3'-O-L-alanyl)-sn-glycerol (MNXM730780) = a 1,2-diacyl-sn-glycero-3-phospho-(1'-sn-glycerol) (MNXM1364377) + L-Alanyl-tRNA(Ala) (MNXM741209)
Not balanced or not checked.
Compounds:
- tRNA(Ala) (MNXM1091267; rheaG:9657)
- a 1,2-diacyl-sn-glycero-3-phospho-1'-(3'-O-L-alanyl)-sn-glycerol (MNXM730780; chebi:75793), C11H18NO11P*2, charge 0, SMILES [*]C(=O)OC[C@H](COP(=O)([O-])OC[C@@H](O)COC(=O)[C@H](C)[NH3+])OC([*])=O
- a 1,2-diacyl-sn-glycero-3-phospho-(1'-sn-glycerol) (MNXM1364377; chebi:64716), C8H12O10P*2, charge -1, SMILES [*]C(=O)OC[C@H](COP(=O)([O-])OC[C@@H](O)CO)OC([*])=O
- L-Alanyl-tRNA(Ala) (MNXM741209; biggM:alatrna), C13H18N6O4*, charge 1, SMILES [*]CC1OC(N2C=NC3=C2N=CN=C3N)C(OC(=O)C(C)[NH3+])C1O
EC numbers: 2.3.2.11 (alanylphosphatidylglycerol synthase)

The same reaction in each source database:
- Rhea 20489: L-alanyl-tRNA(Ala) + a 1,2-diacyl-sn-glycero-3-phospho-(1'-sn-glycerol) = a 1,2-diacyl-sn-glycero-3-phospho-1'-(3'-O-L-alanyl)-sn-glycerol + tRNA(Ala)
